Compound: Fisetinidol
KEGG compound C09735
Also called: 3,7,3',4'-Tetrahydroxyflavan

Properties:
* Formula: C15H14O5
* Exact mass: 274.0841
* Mol weight: 274.27

Classification:
* Lipids > PK  Polyketides > PK12 Flavonoids > PK1202 Flavans, Flavanols and Leucoanthocyanidins
* Phytochemical compounds > Flavonoids > Flavonoids > Flavan 3-ols

Cross-references:
* CAS: 490-49-3
* PubChem: 11923
* ChEBI: 5066
* LIPIDMAPS: LMPK12020013
* KNApSAcK: C00008822
* NIKKAJI: J17.561G
